adipic acid (Homo sapiens): relations recorded in Recon X
Pathway Commons derived these pairs by rule from the database's reactions. Any PMIDs belong to those reactions, and may not test the pair.

adipic acid is produced from adipoyl-CoA [PMID 15007068, 18538142].
adipic acid is used to produce adenosine 5'-monophosphate; adipoyl-CoA.
adipic acid reacts with coenzyme A(4-).